H2-L (MGI:MGI:95912)
Organism: Mus musculus
Type: Gene Ontology causal activity model

Annotated activities:
- H2-L acts causally upstream of or within defense response [author statement supported by traceable reference: PMID 3510743]